Amoxapine Drug Metabolism Action Pathway (SMP0142993, PW144661)

Organism: Homo sapiens
Category: Metabolite Pathway / Drug Action

Compounds and other labels in the diagram
Amoxapine